Relations of Homo sapiens ACVRL1 in INOH, through Pathway Commons
These relations were computed from reaction records, so a cited paper may support only one of the underlying steps. Where INOH names a whole class, such as kinases, every member is listed, tested or not.

ACVRL1 changes the state of AKT1 [PMID 13678960, 15996891, 16303314]; AKT2 [PMID 13678960, 15996891, 16303314]; AKT3 [PMID 13678960, 15996891, 16303314].
ACVRL1 controls phosphorylation of AKT1 [PMID 15996891, 16303314]; AKT2 [PMID 15996891, 16303314]; AKT3 [PMID 15996891, 16303314].